MNXR199799: reaction in the MetaNetX namespace

Reaction: malonyl-CoA + (4S)-3,5,9-trihydroxy-4-methylundecanoyl-[SpnC polyketide synthase] + a holo [SpnD polyketide synthase] + 2 H(+) + NADPH = CO2 + (6S)-5,7,11-trihydroxy-6-methyl-tridec-2-enoyl-[SpnD polyketide synthase] + a holo [SpnC polyketide synthase] + NADP(+) + CoA + H2O
Mass and charge balanced.

The same reaction in each source database:
- MetaCyc RXN-23108: malonyl-CoA + (4S)-3,5,9-trihydroxy-4-methylundecanoyl-[SpnC polyketide synthase] + a holo [SpnD polyketide synthase] + NADPH + 2 H+ => a holo [SpnC polyketide synthase] + (6S)-5,7,11-trihydroxy-6-methyl-tridec-2-enoyl-[SpnD polyketide synthase] + coenzyme A + CO2 + H2O + NADP+
